# CNGCS

Organism: Arabidopsis thaliana
Source: PlantGSEA

CNGCs

Genes (20):
CNGC13 CNGC8 CNGC14 CNGC7 CNGC18 CNGC12 DND1 CNGC10 CNGC17 CNBT1 CNGC19 CNGC11 CNGC4 CNGC15 CNGC3 CNGC5 CNGC1 CNGC16 CNGC9 CNGC6

Collection: other
